interleukin 8 (IL8)
Organism: Homo sapiens

Receptors in cell-cell communication lists:
CXCR2 (C-X-C chemokine receptor type 2): listed by Kirouac 2010